MNXR144032: RXN-4737.c

Reaction: UDP + H(+) + dihydrozeatin-9-N-glucoside-O-glucoside = UDP-alpha-D-glucose + dihydrozeatin-9-N-glucoside
Mass and charge balanced.
Compounds:
- UDP (MNXM1102128; chebi:58223), C9H11N2O12P2, charge -3, SMILES O=C1C=CN([C@@H]2O[C@H](COP(=O)([O-])OP(=O)([O-])[O-])[C@@H](O)[C@H]2O)C(=O)N1
- H(+) (MNXM1; mnx:PROTON), H, charge 1, SMILES [H+]
- dihydrozeatin-9-N-glucoside-O-glucoside (MNXM731665; metacycM:CPD-4621), C22H35N5O11, charge 0, SMILES C[C@@H](CCNC1=NC=NC2=C1N=CN2[C@H]1O[C@H](CO)[C@@H](O)[C@H](O)[C@H]1O)CO[C@H]1O[C@H](CO)[C@@H](O)[C@H](O)[C@H]1O
- UDP-alpha-D-glucose (MNXM1364019; chebi:58885), C15H22N2O17P2, charge -2, SMILES O=C1C=CN([C@@H]2O[C@H](COP(=O)([O-])OP(=O)([O-])O[C@H]3O[C@H](CO)[C@@H](O)[C@H](O)[C@H]3O)[C@@H](O)[C@H]2O)C(=O)N1
- dihydrozeatin-9-N-glucoside (MNXM726845; metacycM:CPD-4616), C16H25N5O6, charge 0, SMILES C[C@H](CO)CCNC1=NC=NC2=C1N=CN2[C@H]1O[C@H](CO)[C@@H](O)[C@H](O)[C@H]1O
EC numbers: 2.4.1; 2.4.1.-

The same reaction in each source database:
- MetaCyc RXN-4737: UDP-alpha-D-glucose + dihydrozeatin-9-N-glucoside => H+ + dihydrozeatin-9-N-glucoside-O-glucoside + UDP
- ModelSEED rxn24005 (RXN-4737.c): dihydrozeatin-9-N-glucoside + UDP-GLUCOSE = UDP + dihydrozeatin-9-N-glucoside-O-glucoside
- ModelSEED rxn24006 (RXN-4737.c.metaexp.CPD-12575): UDP-glucose + dihydrozeatin-9-N-glucoside = UDP + dihydrozeatin-9-N-glucoside-O-glucoside
- ModelSEED rxn37779 (RXN-4737.n): dihydrozeatin-9-N-glucoside + UDP-GLUCOSE = UDP + dihydrozeatin-9-N-glucoside-O-glucoside
- ModelSEED rxn37780 (RXN-4737.n.araexp.CPD-12575): UDP-glucose + dihydrozeatin-9-N-glucoside = UDP + dihydrozeatin-9-N-glucoside-O-glucoside
